ModelSEED biochemistry: compounds

Proxigermanium (cpd09372): formula C6H8Ge2O7, charge -2, mass 338.0; SMILES O=C([O-])C[CH2][Ge](=[O])[O][Ge](=[O])[CH2]CC(=O)[O-]; InChIKey XEABSBMNTNXEJM-UHFFFAOYSA-L; synonyms Propagermanium; KEGG C13086
Cefetamet pivoxil hydrochloride (cpd09373): formula C20H25ClN5O7S2, charge -1, mass 511.0; SMILES CO/N=C(\C(=O)N[C@@H]1C(=O)N2C(C(=O)OCOC(=O)C(C)(C)C)=C(C)CS[C@H]12)c1csc(N)n1.[Cl-]; InChIKey XAAOHMIKXULDKJ-IZXJIOGHSA-M; KEGG C13089
Exestrol (cpd09374): formula C18H22O2, charge 0, mass 270.0; SMILES CCC(c1ccc(O)cc1)C(CC)c1ccc(O)cc1; InChIKey PBBGSZCBWVPOOL-UHFFFAOYSA-N; synonyms Hexestrol; KEGG C13101
Bismuth subnitrate (cpd09375): formula H2BiN3O9, charge 0, mass 397.0; SMILES O=[N+]([O-])[O][Bi]([O]N(O)O)[O][N+](=O)[O-]; InChIKey MVXXZMNHGHTGHK-UHFFFAOYSA-N; synonyms Bismuth hydroxide nitrate oxide; KEGG C13102
Leucomycin V (cpd09376): formula C35H60NO13, charge 1, mass 702.0; SMILES CO[C@@H]1[C@@H](O[C@@H]2O[C@H](C)[C@@H](O[C@H]3C[C@@](C)(O)[C@@H](O)[C@H](C)O3)[C@H]([NH+](C)C)[C@H]2O)[C@@H](CC=O)C[C@@H](C)[C@@H](O)/C=C/C=C/C[C@@H](C)OC(=O)C[C@H]1O; InChIKey XYJOGTQLTFNMQG-KJHBSLKPSA-O; KEGG C13103
Aluminoparaaminosalicylate calcium (cpd09377): formula C14H16AlCaN2O8, charge 3, mass 302.0; SMILES Nc1ccc(C(=O)[O-])c(O)c1.Nc1ccc(C(=O)[O-])c(O)c1.O.O.[Al+3].[Ca+2]; InChIKey PXYWZCMRSWPOAX-UHFFFAOYSA-L; synonyms Alumino-p-aminosalicylic acid calcium salt; KEGG C13104
Atropine methobromide (cpd09378): formula C18H26BrNO3, charge 0, mass 80.0; SMILES C[N+]1(C)[C@@H]2CC[C@H]1CC(OC(=O)[C@H](CO)c1ccccc1)C2.[Br-]; InChIKey XMLNCADGRIEXPK-SXMODBHXSA-M; synonyms Atropine methylbromide; Hyoscyamine methylbromide; KEGG C13109
Brocillin (cpd09379): formula C18H20KN2O5S, charge -1, mass 377.0; SMILES CCC(Oc1ccccc1)C([O-])=N[C@@H]1C(=O)N2[C@@H]1SC(C)(C)[C@@H]2C(=O)[O-].[K+]; InChIKey ULBKMFLWMIGVOJ-CFXUUZMDSA-L; synonyms Propicillin potassium; KEGG C13110
Cyclocytidine (cpd09380): formula C9H12ClN3O4, charge 0, mass 225.0; SMILES N=c1ccn2c([nH+]1)O[C@H]1[C@H](O)[C@@H](CO)O[C@H]12.[Cl-]; InChIKey KZOWNALBTMILAP-JBMRGDGGSA-N; synonyms Ancitabin hydrochloride; KEGG C13112
Aceglutamide aluminum (cpd09381): formula C35H59Al3N10O24, charge 4, mass 1084.0
Bropirimine (cpd09382): formula C10H8BrN3O, charge 0, mass 266.0; SMILES Nc1nc(-c2ccccc2)c(Br)c(=O)[nH]1; InChIKey CIUUIPMOFZIWIZ-UHFFFAOYSA-N; KEGG C13127
Sultamicillin tosylate (cpd09383): formula C32H38N4O12S3, charge 0, mass 766.0; SMILES CC1(C)S[C@@H]2[C@H](NC(=O)[C@H]([NH3+])c3ccccc3)C(=O)N2[C@H]1C(=O)OCOC(=O)[C@@H]1N2C(=O)C[C@H]2S(=O)(=O)C1(C)C.Cc1ccc(S(=O)(=O)[O-])cc1; InChIKey FFCSPKNZHGIDQM-CGAOXQFVSA-N; synonyms Sultamicillin tosilate; KEGG C13129
Nicoboxil (cpd09384): formula C12H17NO3, charge 0, mass 223.0; SMILES CCCCOCCOC(=O)c1cccnc1; InChIKey IZJRISIINLJVBU-UHFFFAOYSA-N; synonyms beta-Butoxyethyl nicotinate; KEGG C13138
Lime (cpd09385): formula H2CaO, charge 2, mass 56.0; SMILES O.[Ca+2]; InChIKey ZLYHCTAZFNBBLQ-UHFFFAOYSA-N; synonyms Calcium oxide; KEGG C13140
Cefovecin sodium (cpd09386): formula C17H17N5NaO6S2, charge -1, mass 23.0; SMILES CO/N=C(\C([O-])=N\[C@@H]1C(=O)N2C(C(=O)[O-])=C([C@@H]3CCCO3)CS[C@H]12)c1csc(N)n1.[Na+]; InChIKey QRIBXVGHDLFNNE-VQWMGBAQSA-L; KEGG C13142
Ceftiofur sodium (cpd09387): formula C19H15N5NaO7S3, charge -1, mass 23.0; SMILES CO/N=C(\C([O-])=N\[C@@H]1C(=O)N2C(C(=O)[O-])=C(CSC(=O)c3ccco3)CS[C@H]12)c1csc(N)n1.[Na+]; InChIKey RFLHUYUQCKHUKS-JUODUXDSSA-L; KEGG C13143
Ozagrel hydrochloride (cpd09388): formula C13H12ClN2O2, charge -1, mass 227.0; SMILES O=C([O-])/C=C/c1ccc(Cn2cc[nH+]c2)cc1.[Cl-]; InChIKey CWKFWBJJNNPGAM-IPZCTEOASA-M; KEGG C13144
Dihydro-alpha-ergocryptine mesylate (cpd09390): formula C33H47N5O8S, charge 0, mass 672.0; SMILES CC(C)C[C@H]1C(=O)N2CCC[C@H]2[C@]2(O)O[C@](NC(=O)[C@@H]3C[C@@H]4c5cccc6[nH]cc(c56)C[C@H]4[NH+](C)C3)(C(C)C)C(=O)N12.CS(=O)(=O)[O-]; InChIKey TZGKQIBPZOZAKF-PJLVGBPESA-N; synonyms 9,10alpha-Dihydro-12'-hydroxy-5'alpha-isobutyl-2'- isopropylergotaman-3',6',18-trione monomethanesulphonate; 9,10alpha-Dihydro-12'-hydroxy-5'alpha-isobutyl-2'-isopropylergotaman-3',6',18-trione monomethanesulphonate; KEGG C13167
Fleroxacin (cpd09392): formula C17H18F3N3O3, charge 0, mass 368.0; SMILES C[NH+]1CCN(c2c(F)cc3c(=O)c(C(=O)[O-])cn(CCF)c3c2F)CC1; InChIKey XBJBPGROQZJDOJ-UHFFFAOYSA-N; KEGG C13179
Benexate hydrochloride (cpd09393): formula C23H28ClN3O4, charge 0, mass 410.0; SMILES NC(=[NH2+])NCC1CCC(C(=O)Oc2ccccc2C(=O)OCc2ccccc2)CC1.[Cl-]; InChIKey ZNYYFCHDQJQKOK-UHFFFAOYSA-N; KEGG C13182
Calcium bromide (cpd09395): formula Br2Ca, charge 0, mass 200.0; SMILES [Br-].[Br-].[Ca+2]; InChIKey WGEFECGEFUFIQW-UHFFFAOYSA-L; KEGG C13189
Potassium sulfate (cpd09396): formula K2O4S, charge 0, mass 96.0; SMILES O=S(=O)([O-])[O-].[K+].[K+]; InChIKey OTYBMLCTZGSZBG-UHFFFAOYSA-L; synonyms K2SO4; KEGG C13192; MetaCyc CPD0-2391
Gypsum (cpd09397): formula CaO4S, charge 0, mass 96.0; SMILES O=S(=O)([O-])[O-].[Ca+2]; InChIKey OSGAYBCDTDRGGQ-UHFFFAOYSA-L; synonyms Calcium sulfate; KEGG C13194
Potassium dibasic phosphate (cpd09398): formula HK2O4P, charge 0, mass 96.0; SMILES O=P([O-])([O-])O.[K+].[K+]; InChIKey ZPWVASYFFYYZEW-UHFFFAOYSA-L; KEGG C13197
Potassium bromide (cpd09399): formula BrK, charge 0, mass 41.0; SMILES [Br-].[K+]; InChIKey IOLCXVTUBQKXJR-UHFFFAOYSA-M; KEGG C13198
Sodium sulfate (cpd09400): formula Na2O4S, charge 0, mass 96.0; SMILES O=S(=O)([O-])[O-].[Na+].[Na+]; InChIKey PMZURENOXWZQFD-UHFFFAOYSA-L; KEGG C13199; MetaCyc NA2SO4
Cefmenoxime hydrochloride (cpd09401): formula C32H32N18O10S6, charge -2, mass 1020.0
Lontermin (cpd09402): formula C16H23ClN2O3, charge 0, mass 290.0; SMILES CCC([NH2+]C(C)C)C(O)c1ccc(O)c2[nH]c(=O)ccc12.[Cl-]; InChIKey AEQDBKHAAWUCMT-UHFFFAOYSA-N; synonyms Procaterol hydrochloride; KEGG C13235
Ether (cpd09403): formula C4H10O, charge 0, mass 74.0; SMILES CCOCC; InChIKey RTZKZFJDLAIYFH-UHFFFAOYSA-N; synonyms Anesthetic ether; Diethyl ether; diethylether; KEGG C13240; MetaCyc DIETHYLETHER
Diazoline (cpd09404): formula C48H48N4O6S2, charge 0, mass 838.0; SMILES C[NH+]1CCc2c(c3ccccc3n2Cc2ccccc2)C1.C[NH+]1CCc2c(c3ccccc3n2Cc2ccccc2)C1.O=S(=O)([O-])c1cccc2c(S(=O)(=O)[O-])cccc12; InChIKey CJUOSBUQOWKEKJ-UHFFFAOYSA-N; synonyms Mebhydrolin napadisilate; KEGG C13254
Aspoxicillin (cpd09405): formula C21H27N5O7S, charge 0, mass 492.0; SMILES CNC(=O)C[C@@H]([NH3+])C(=O)N[C@@H](C(=O)N[C@@H]1C(=O)N2[C@@H]1SC(C)(C)[C@@H]2C(=O)[O-])c1ccc(O)cc1; InChIKey BHELIUBJHYAEDK-OAIUPTLZSA-N; KEGG C13269
Nicorandil (cpd09406): formula C8H9N3O4, charge 0, mass 211.0; SMILES O=C(NCCO[N+](=O)[O-])c1cccnc1; InChIKey LBHIOVVIQHSOQN-UHFFFAOYSA-N; KEGG C13280
Cefotiam hydrochloride (cpd09407): formula C18H22N9O4S3, charge -1, mass 524.0
Teprenone (cpd09408): formula C23H38O, charge 0, mass 330.0; SMILES CC(=O)CC/C=C(\C)CC/C=C(\C)CC/C=C(\C)CCC=C(C)C; InChIKey HUCXKZBETONXFO-NJFMWZAGSA-N; synonyms Geranylgeranylacetone; KEGG C13297
Pentamycin (cpd09409): formula C35H58O12, charge 0, mass 670.0; SMILES CCCCC[C@@H](O)[C@H]1C(=O)O[C@H](C)[C@@H](O)/C=C/C=C/C=C/C=C/C=C(\C)[C@@H](O)[C@H](O)[C@H](O)C[C@H](O)C[C@H](O)C[C@H](O)C[C@H](O)C[C@@H]1O; InChIKey AGJUUQSLGVCRQA-SWOUQTJZSA-N; synonyms Fungichromin; KEGG C13299
SUN 5555 (cpd09411): formula C12H14NNaO5S, charge 0, mass 23.0; SMILES C[C@@H](O)[C@H]1C(=O)N2C(C(=O)[O-])=C([C@H]3CCCO3)S[C@H]12.[Na+]; InChIKey ICSAXRANXQSPQP-VUKDEKJYSA-M; synonyms Faropenem sodium; Fropenum sodium; KEGG C13310
NS 105 (cpd09412): formula C10H16N2O2, charge 0, mass 196.0; SMILES O=C1CC[C@H](C(=O)N2CCCCC2)N1; InChIKey GOWRRBABHQUJMX-MRVPVSSYSA-N; synonyms Fasoracetam; KEGG C13311
Kad 1229 (cpd09413): formula C38H48CaN2O6, charge 0, mass 628.0; SMILES O=C([O-])[C@H](CC(=O)N1C[C@H]2CCCC[C@H]2C1)Cc1ccccc1.O=C([O-])[C@H](CC(=O)N1C[C@H]2CCCC[C@H]2C1)Cc1ccccc1.[Ca+2]; InChIKey PMRVFZXOCRHXFE-FMEJWYFOSA-L; synonyms Mitiglinide calcium; KEGG C13326
Paroxypropione (cpd09414): formula C9H10O2, charge 0, mass 150.0; SMILES CCC(=O)c1ccc(O)cc1; InChIKey RARSHUDCJQSEFJ-UHFFFAOYSA-N; synonyms 1-(4-hydroxyphenyl)propan-1-one; 4'-hydroxypropiophenone; 4-hydroxypropiophenone; Frenantol; Frenohypon; Mepal; Proxiphenon; p-Hydroxypropiophenone; KEGG C13342; MetaCyc CPD-16871
Astromicin sulfate (cpd09415): formula C17H37N5O14S2, charge -2, mass 599.0
Aniracetam (cpd09416): formula C12H13NO3, charge 0, mass 219.0; SMILES COc1ccc(C(=O)N2CCCC2=O)cc1; InChIKey ZXNRTKGTQJPIJK-UHFFFAOYSA-N; KEGG C13355
Hydrocortisone probutate (cpd09417): formula C28H40O7, charge 0, mass 488.0; SMILES CCCC(=O)O[C@]1(C(=O)COC(=O)CC)CC[C@H]2[C@@H]3CC=C4CC(=O)CC[C@]4(C)[C@H]3[C@@H](O)C[C@@]21C; InChIKey JUIFZVJZPALGJB-AYVLZSQQSA-N; synonyms Hydrocortisone buteprate; Hydrocortisone butyrate propionate; KEGG C13358
Xenon (cpd09418): formula Xe, charge 0, mass 131.0; SMILES [Xe]; InChIKey FHNFHKCVQCLJFQ-UHFFFAOYSA-N; KEGG C13373
Cefpiramide sodium (cpd09419): formula C25H23N8NaO7S2, charge 0, mass 23.0; SMILES Cc1cc(=O)c(C(=O)N[C@@H](C(=O)N[C@@H]2C(=O)N3C(C(=O)[O-])=C(CSc4nnnn4C)CS[C@H]23)c2ccc(O)cc2)c[nH]1.[Na+]; InChIKey RIWWMGQFMUUYIY-ALLHVENQSA-M; KEGG C13376
Mercuric chloride (cpd09420): formula Cl2Hg, charge 0, mass 271.0; SMILES [Cl][Hg][Cl]; InChIKey LWJROJCJINYWOX-UHFFFAOYSA-L; synonyms Cl2Hg; HgCl2; Mercury(II) chloride; dichloromercury; mercury bichloride; mercury perchloride; mercury(II)chloride; sublimate; KEGG C13377; MetaCyc CPD-14535
Aluminum hydroxide (cpd09422): formula H6AlO3, charge 3, mass 78.0; SMILES O.O.O.[Al+3]; InChIKey WNROFYMDJYEPJX-UHFFFAOYSA-N; KEGG C13391
Azulene (cpd09423): formula C10H8, charge 0, mass 128.0; SMILES c1ccc2cccc-2cc1; InChIKey CUFNKYGDVFVPHO-UHFFFAOYSA-N; KEGG C13392
Bufferin (cpd09424): formula C12H17AlMgNO11, charge 3, mass 313.0; SMILES CC(=O)Oc1ccccc1C(=O)[O-].O.O.O=C([O-])O.[Al+3].[Mg+2].[NH3+]CC(=O)[O-]; InChIKey BRJPWEPTDCKYHE-UHFFFAOYSA-L; synonyms Aspirin softam; KEGG C13400
Sodium caffeine benzoate (cpd09425): formula C15H15N4NaO4, charge 0, mass 23.0; SMILES Cn1c(=O)c2c(ncn2C)n(C)c1=O.O=C([O-])c1ccccc1.[Na+]; InChIKey JWBPVFVNISJVEM-UHFFFAOYSA-M; KEGG C13403
Sodium 3-ethyl-7-isopropyl-1-azulenesulfonate (cpd09426): formula C15H17NaO3S, charge 0, mass 23.0; SMILES CCc1cc(S(=O)(=O)[O-])c2cc(C(C)C)cccc1-2.[Na+]; InChIKey KXGWXVVNYQOMQZ-UHFFFAOYSA-M; KEGG C13414
Sodium equilin sulfate (cpd09427): formula C18H19NaO5S, charge 0, mass 23.0; SMILES C[C@]12CC[C@H]3C(=CCc4cc(OS(=O)(=O)[O-])ccc43)[C@@H]1CCC2=O.[Na+]; InChIKey QTTMOCOWZLSYSV-QWAPEVOJSA-M; KEGG C13416
Hydrocortisone caproate (cpd09428): formula C27H40O6, charge 0, mass 460.0; SMILES CCCCCC(=O)OCC(=O)[C@@]1(O)CC[C@H]2[C@@H]3CC=C4CC(=O)CC[C@]4(C)[C@H]3[C@@H](O)C[C@@]21C; InChIKey PYUAALHTDTVVLT-FOMYWIRZSA-N; synonyms [2-(11,17-Dihydroxy-10,13-dimethyl-3-oxo- 1,2,6,7,8,9,10,11,12,13,14,15,16,17- tetradecahydrocyclopenta[a]phenanthren-17-yl)-2-oxo-ethyl]hexanoate; [2-(11,17-Dihydroxy-10,13-dimethyl-3-oxo-1,2,6,7,8,9,10,11,12,13,14,15,16,17-tetradecahydrocyclopenta[a]phenanthren-17-yl)-2-oxo-ethyl]hexanoate; KEGG C13422
I-123 BMIPP (cpd09430): formula C22H34IO2, charge -1, mass 457.0; SMILES CC(CCCCCCCCCCCCc1ccc([123I])cc1)CC(=O)[O-]; InChIKey NPCIWINHUDIWAV-NSYCNWAXSA-M; synonyms 123I-15-(p-iodophenyl)-3-R,S-methylpentadecanoic acid; I-123-beta-methyl-p-iodophenyl-methylpentadecanoic acid; KEGG C13426
Zinc pyrithione (cpd09431): formula C10H10N2O2S2Zn, charge 2, mass 252.0; SMILES On1ccccc1=S.On1ccccc1=S.[Zn+2]; InChIKey BCBOXVMNNRPTFD-UHFFFAOYSA-N; synonyms Pyrithione zinc; KEGG C13427
Urovision (cpd09432): formula C29H34I6N5NaO13, charge 0, mass 23.0; SMILES CC(=O)Nc1c(I)c(NC(C)=O)c(I)c(C(=O)[O-])c1I.CC(=O)Nc1c(I)c([NH+]=C(C)[O-])c(I)c(C(=O)[O-])c1I.C[NH2+]C[C@H](O)[C@@H](O)[C@H](O)[C@H](O)CO.[Na+]; InChIKey XZNXVSDNACTASG-RZNNTOFGSA-M; synonyms Meglumine sodium amidotrizoate; KEGG C13429
Cefaloglycin (cpd09435): formula C18H19N3O6S, charge 0, mass 404.0; SMILES CC(=O)OCC1=C(C(=O)[O-])N2C(=O)[C@@H](NC(=O)[C@H]([NH3+])c3ccccc3)[C@H]2SC1; InChIKey FUBBGQLTSCSAON-PBFPGSCMSA-N; synonyms Cephaloglycin anhydrous; KEGG C13440